ORG-37684
Type: synthetic organic

Targets:
5-HT2A receptor [HTR2A] (agonist, full agonist; pKi 7.5; human; PMID 15322733)
5-HT2B receptor [HTR2B] (agonist, full agonist; pKi 7.4; human; PMID 15322733)
5-HT2C receptor [HTR2C] (agonist, full agonist; pKi 8.1; human; PMID 15322733)